# BRISC complex

Organism: Homo sapiens
Source: CORUM
Cell line: HeLa cells
Purification: coimmunoprecipitation
Reference: PMID 19214193

Subunits (4):
- ABRAXAS2 (abraxas 2, BRISC complex subunit): BRISC complex subunit Abraxas 2
- BABAM1 (BRISC and BRCA1 A complex member 1): BRISC and BRCA1-A complex member 1
- BABAM2 (BRISC and BRCA1 A complex member 2): BRISC and BRCA1-A complex member 2
- BRCC3 (BRCA1/BRCA2-containing complex subunit 3): Lys-63-specific deubiquitinase BRCC36

Functions: protein deubiquitination
